C5a-C8y:O5a+*-*+C8y:C1c+N1b-C1c+N5x; N1b-N5x:*-*:C5a+C8y-C8y+C8y; N5x-N4x:*-*:C8y+C8y-C8y+C8y; N5x-N4y:*-C8y:C8x+C8y-C8x+C8y
KEGG reaction class RC01063 (atom-type changes at the reaction centre, the different atoms and the matched atoms)

[Substrate-product pairs]
Cypridina luciferin / Oxidized Cypridina luciferin

[Reactions]
Cypridina luciferin + Oxygen <=> Oxidized Cypridina luciferin + hn + CO2 (R04063)
